Bicarbonate transporters

Organism: Homo sapiens
Source: Reactome R-HSA-425381; GO: bicarbonate transport (GO:0015701)

Parent pathway: SLC-mediated transport of inorganic anions

Respiratory oxidation in the mitochondria produces carbon dioxide (CO2) as a waste product. CO2 is in equilibrium with bicarbonate (HCO3-) and is the body's central pH buffering system. HCO3- is charged so cannot move across membranes unaided. The bicarbonate transport proteins move bicarbonate across the membrane. There are 14 genes which encode these transport proteins in mammals. Applying the Human Genome Organization's sytematic nomenclature to human genes, the bicarbonate transporters belong to the SLC4A and SLC26A families. Within SLC4A, there are two distinct subfamilies, functionally corresponding to the electroneutral Cl-/HCO3- exchangers and Na+-coupled HCO3- co-transporters (Romero MF et al, 2004; Cordat E and Casey JR, 2009).
Evidence (PubMed): 14722772, 19099540

Steps in order, forming a cycle whose starting point here is arbitrary:

Step 1: Na+-driven Cl-/HCO3- exchanger transport
Two genes encode Na+-dependent Cl-/HCO3- exchangers; SLC4A8 (NDCBE1) and 10 (NCBE). SLC4A8 (NDCBE1) encodes a exchanger protein which mediates Na+:HCO3- transport with a stoichiometry of 1:2:1 (Na+/HCO3-/Cl-). This protein is highly expressed in brain and spine and moderately expressed in trachea, thyroid, and kidney (Amlal H et al, 1999). SLC4A10 (NCBE, NBCn2) encodes a Na+-driven Cl-/HCO3- exchanger protein (Parker MD et al, 2008). It transports extracellular Na+ and HCO3- into cells in exchange for intracellular Cl- and H+, thus raising the intracellular pH.
Equation: Na+ [extracellular region] + HCO3- [extracellular region] + Cl- [cytosol] + H+ [cytosol] -> HCO3- [cytosol] + Na+ [cytosol] + Cl- [extracellular region] + H+ [extracellular region]
Catalysed by: Na+-driven Cl-/HCO3- exchanger proteins [plasma membrane], solute:inorganic anion antiporter activity
Where:
  HCO3- = hydrogencarbonate
  Na+-driven Cl-/HCO3- exchanger proteins = any of SLC4A8, SLC4A10
Evidence (PubMed): 18319254, 10362779
Follows, from another pathway: SLC26A1,2 cotransport SO4(2-), anion from extracellular region to cytosol (in Inorganic anion exchange by SLC26 transporters); SLC26A3,6 exchange Cl- for HCO3- (in Inorganic anion exchange by SLC26 transporters)
Followed by: step 4, step 2, step 3
Leads on, in another pathway, to: SLC26A3,6 exchange Cl- for HCO3- (in Inorganic anion exchange by SLC26 transporters); SLC26A1,2 cotransport SO4(2-), anion from extracellular region to cytosol (in Inorganic anion exchange by SLC26 transporters)

Step 2: Cl-/HCO3- exchanger transport
The proteins responsible for the exchange of Cl- with HCO3- are members of the SLC4 (1-3) and SLC26 (3, 4, 6, 7 and 9) transporter families. The SLC26 members are discussed under the section "Multifunctional anion exchangers".
SLC4A1 (Band 3, AE1, anion exchanger 1) was the first bicarbonate transporter gene to be cloned and sequenced (Lux et al. 1989). It is ubiquitous throughout vertebrates and in humans, is present on erythrocytes and the basolateral surfaces of kidney cells. The erythrocyte and kidney forms are different isoforms of the same protein (Kollert-Jons et al. 1993). Variations in erythroid AE1 determine the Diego blood group system (Bruce et al. 1994). A more serious consequence of mutated erythroid AE1 is Hereditary spherocytosis (a disorder leading to haemolytic anaemia) (Jarolim et al. 1995). Defects in the kidney form of AE1 cause distal (type1) renal tubular acidosis (an inability to acidify urine) (Bruce et al. 1997).
SLC4A2 (Non-erythroid band 3-like protein, AE2, anion exchanger 2) is widely expressed and is considered to be the 'housekeeping' isoform of the bicarbonate transporters (Demuth et al. 1986). SLC4A3 (Cardiac/brain band 3-like protein, AE3) is expressed in heart and brain (Yannoukakos et al. 1994).
Equation: HCO3- [cytosol] + Cl- [extracellular region] -> HCO3- [extracellular region] + Cl- [cytosol]
Catalysed by: SLC4A1,2,3 [plasma membrane], solute:inorganic anion antiporter activity
Where:
  SLC4A1,2,3 = any of SLC4A1, SLC4A2, SLC4A3
Evidence (PubMed): 9312167, 8206915, 7530501, 7506871, 2594752, 3015590, 7923606
Followed by: step 1

Step 3: SLC4A4 cotransports Na+ with 3HCO3-
SLC4A family members 4, 5, 7, and 9 can each couple the transport of bicarbonate (HCO3-) with sodium ions (Na+). SLC4A4 (aka NBCE1) is an electrogenic sodium/bicarbonate cotransporter with a Na+:HCO3- stoichiometry of 1:3, although it can also be 1:2 (Burnham et al. 1997). SLC4A4 encodes a protein which is expressed in the kidney and pancreas, with lesser expression in many other tissues (Abuladze et al. 1998). Mutations in SLC4A4 cause permanent isolated proximal renal tubular acidosis (pRTA) (results in accumulation of acid in the body due to a failure of the kidneys to effectively acidify urine) with ocular abnormalities (Igarashi et al. 1999).
Adenosylhomocysteinase 2 (AHCYL2) can upregulate ion-transporting proteins such as the electrogenic sodium bicarbonate cotransporter 1 (SLC4A4, aka NBCE1) (Yamaguchi & Ishikawa 2014).
Equation: 3 HCO3- [cytosol] + Na+ [cytosol] -> Na+ [extracellular region] + 3 HCO3- [extracellular region]
Catalysed by: SLC4A4 [plasma membrane], sodium:bicarbonate symporter activity
Positive regulators: AHCYL2 [cytosol]
Evidence (PubMed): 24472682, 10545938, 9235899, 9651366
Followed by: step 1

Step 4: SLC4A5,7,9 cotransport Na+ with 3HCO3-
Members of the SLC4A family couple the transport of bicarbonate (HCO3-) with sodium ions (Na+); they being members 4, 5, 7 and 9. SLC4A5 encodes a protein which is expressed in liver, spleen and testes, with lower levels expressed in parts of the brain and kidney (Sassani et al. 2002). It may have a housekeeping function in regulating the pH of these tissues (Pushkin et al. 2000).
SLC4A7 (aka NBC3, NBCn1) encodes a protein which performs electroneutral cotransport of Na+ and HCO3- with a 1:1 stoichiometry. It is highly expressed in testes and spleen and, to a lesser extent, in many other tissues including heart, muscle, kidney and GI tract (Pushkin et al. 1999).
SLC4A9 (aka AE4) was originally thought to exchange Cl- with HCO3- (hence the name AE4) but this has not been reported. Consensus has emerged that it is indeed a Na+/HCO3- co-transporter (Lipovich et al. 2001). It is predominantly expressed in the kidney, salivary glands, testes, thyroid glands and trachea (Parker et al. 2001).
Equation: 3 HCO3- [cytosol] + Na+ [cytosol] -> Na+ [extracellular region] + 3 HCO3- [extracellular region]
Catalysed by: SLC4A5,7,9 [plasma membrane], sodium:bicarbonate symporter activity
Where:
  SLC4A5,7,9 = any of SLC4A5, SLC4A7, SLC4A9
Evidence (PubMed): 10978526, 10362779, 11788353, 11305939, 10347222
Followed by: step 1

Genes (10): AHCYL2, SLC4A1, SLC4A10, SLC4A2, SLC4A3, SLC4A4, SLC4A5, SLC4A7, SLC4A8, SLC4A9